Organism: Arabidopsis thaliana
Source: PlantGSEA

Genes (30):
GATA3, BME3, GATA27, GATA1, GATA26, GATA13, GATA10, ZML2, CGA1, GATA4, GNC, GATA15, GATA14, GATA29, GATA7, GATA9, ZIM, GATA20, GATA16, GATA17, AT4G16141, GATA5, GATA19, GATA2, GATA12,
GATA6, MNP, GATA11, GATA23, ZML1

Gene set: C2C2-GATA_TRANSCRIPTION_FACTOR_FAMILY
C2C2-Gata Transcription Factor Family
Collection: other
